diazoxon
Sturnus vulgaris, Comparative Toxicogenomics Database, MeSH C000912

Diazoxon results in decreased activity of protein:
- ACHE, BCHE (PMID 10871426)
